Decreased, survival
Key event 636, AOP-Wiki

Level of organisation: Population
Component: process life span trait (VT:0005372), action decreased
Upstream events: Increased, predation; Reduced, Swimming performance

Part of:
- Histamine (H2) receptor antagonism leading to reduced survival (AOP 99, as adverse outcome)
- Inhibition of lysyl oxidase leading to enhanced chronic fish toxicity (AOP 242, as adverse outcome)